# References for The Transient Receptor Potential Ca2+/Cation Channel (TRP-CC) Family (TC 1.A.4) (part 1 of 3)

Hu H, Bandell M, Grandl J, Petrus M. (2012) http://www.ncbi.nlm.nih.gov/pubmed?term=22593966
Abigail, G.M., P. Nancy O, and B. Daniel. (2023). Relation between flexibility and intrinsically disorder regions in thermosensitive TRP channels reveal allosteric effects. Eur Biophys. J. [Epub: Ahead of Print]
Acharya, T.K., R.P. Sahu, S. Kumar, S. Kumar, T.P. Rokade, R. Chakraborty, N.K. Dubey, D. Shikha, S. Chawla, and C. Goswami. (2022). Function and regulation of thermosensitive ion channel TRPV4 in the immune system. Curr Top Membr 89: 155-188.
Agosto, M.A., I.A. Anastassov, and T.G. Wensel. (2018). Differential epitope masking reveals synapse-specific complexes of TRPM1. Vis Neurosci 35: E001.
Agosto, M.A., Z. Zhang, F. He, I.A. Anastassov, S.J. Wright, J. McGehee, and T.G. Wensel. (2014). Oligomeric State of Purified Transient Receptor Potential Melastatin-1 (TRPM1), a Protein Essential for Dim Light Vision. J. Biol. Chem. 289: 27019-27033.
Ahmed, T., C.R. Nisler, E.C. Fluck, 3rd, S. Walujkar, M. Sotomayor, and V.Y. Moiseenkova-Bell. (2021). Structure of the ancient TRPY1 channel from Saccharomyces cerevisiae reveals mechanisms of modulation by lipids and calcium. Structure. [Epub: Ahead of Print]
Al-Bataineh, M.M., T.A. Sutton, and R.P. Hughey. (2017). Novel roles for mucin 1 in the kidney. Curr Opin Nephrol Hypertens 26: 384-391.
AlAhmad, M., E.E. Shitaw, and A. Sivaprasadarao. (2025). A TRPM2-Driven Signalling Cycle Orchestrates Abnormal Inter-Organelle Crosstalk in Cardiovascular and Metabolic Diseases. Biomolecules 15:.
Albanese, V., M. Marini, M. Tesi, L. Landini, E. Bellantoni, S. Cosconati, M. Roggia, L. Tagliazucchi, L. Gnudi, V. Puscio, C. Sturaro, C. Ruzza, R. Guerrini, P. Geppetti, R. Nassini, D. Preti, F. De Logu, and S. Pacifico. (2025). Identification of isoxazole-based TRPA1 inhibitors with analgesic effects in vivo. Eur J Med Chem 294: 117732.
Almanzar, N., D. Yang, J. Xia, S. Udit, P. Joshi, S. Adhikari, D.A. Hoagland, S.T. Yeung, C. Khairallah, T. Huerta, A. Wallrapp, B.D. Umans, N. Sarden, O. Erdogan, N. Baalbaki, J. Hou, A. Beekmayer-Dhillon, J. Lee, K.A. Meerschaert, S.D. Liberles, R.A. Franklin, B.G. Yipp, K.M. Khanna, P. Baral, A.L. Haber, and I.M. Chiu. (2025). Vagal TRPV1 sensory neurons protect against influenza virus infection by regulating lung myeloid cell dynamics. Sci Immunol 10: eads6243.
Alonso-Carbajo, L., M. Kecskes, G. Jacobs, A. Pironet, N. Syam, K. Talavera, and R. Vennekens. (2017). Muscling in on TRP channels in vascular smooth muscle cells and cardiomyocytes. Cell Calcium 66: 48-61.
Amantini, C., M. Mosca, M. Nabissi, R. Lucciarini, S. Caprodossi, A. Arcella, F. Giangaspero, and G. Santoni. (2007). Capsaicin-induced apoptosis of glioma cells is mediated by TRPV1 vanilloid receptor and requires p38 MAPK activation. J Neurochem 102: 977-990.
Amarouch, M.Y. and J. El Hilaly. (2020). Inherited Cardiac Arrhythmia Syndromes: Focus on Molecular Mechanisms Underlying TRPM4 Channelopathies. Cardiovasc Ther 2020: 6615038.
Amini, M., H. Wang, A. Belkacemi, M. Jung, A. Bertl, G. Schlenstedt, V. Flockerzi, and A. Beck. (2018). Identification of Inhibitory Ca Binding Sites in the Upper Vestibule of the Yeast Vacuolar TRP Channel. iScience 11: 1-12. [Epub: Ahead of Print]
Argudo, D., S. Capponi, N.P. Bethel, and M. Grabe. (2019). A multiscale model of mechanotransduction by the ankyrin chains of the NOMPC channel. J Gen Physiol. [Epub: Ahead of Print]
Arias-Darraz, L., D. Cabezas, C.K. Colenso, M. Alegría-Arcos, F. Bravo-Moraga, I. Varas-Concha, D.E. Almonacid, R. Madrid, and S. Brauchi. (2015). A transient receptor potential ion channel in Chlamydomonas shares key features with sensory transduction-associated TRP channels in mammals. Plant Cell 27: 177-188.
Arnold, W.R., A. Mancino, F.R. Moss, A. Frost, D. Julius, and Y. Cheng. (2023). Structural basis of TRPV1 modulation by endogenous bioactive lipids. bioRxiv.
Aroke, E.N., K.L. Powell-Roach, R.B. Jaime-Lara, M. Tesfaye, A. Roy, P. Jackson, and P.V. Joseph. (2020). Taste the Pain: The Role of TRP Channels in Pain and Taste Perception. Int J Mol Sci 21:.
Arullampalam, P., M.C. Essers, M. Boukenna, S. Guichard, J.S. Rougier, and H. Abriel. (2023). Knockdown of the TRPM4 channel alters cardiac electrophysiology and hemodynamics in a sex- and age-dependent manner in mice. Physiol Rep 11: e15783.
Autzen, H.E., A.G. Myasnikov, M.G. Campbell, D. Asarnow, D. Julius, and Y. Cheng. (2018). Structure of the human TRPM4 ion channel in a lipid nanodisc. Science 359: 228-232.
Aydar, E. and C.P. Palmer. (2009). Polycystic kidney disease channel and synaptotagmin homologues play roles in schizosaccharomyces pombe cell wall synthesis/repair and membrane protein trafficking. J. Membr. Biol. 229: 141-152.
Baez, D., N. Raddatz, G. Ferreira, C. Gonzalez, and R. Latorre. (2014). Gating of thermally activated channels. Curr Top Membr 74: 51-87.
Bähner, M., S. Frechter, N. Da Silva, B. Minke, R. Paulsen, and A. Huber. (2002). Light-regulated subcellular translocation of Drosophila TRPL channels induces long-term adaptation and modifies the light-induced current. Neuron. 34: 83-93.
Bali, A., S.P. Schaefer, I. Trier, A.L. Zhang, L. Kabeche, and C.E. Paulsen. (2023). Molecular mechanism of hyperactivation conferred by a truncation of TRPA1. Nat Commun 14: 2867.
Barile, B., M.G. Mola, F. Formaggio, E. Saracino, A. Cibelli, C.D. Gargano, G. Mogni, A. Frigeri, M. Caprini, V. Benfenati, and G.P. Nicchia. (2023). AQP4-independent TRPV4 modulation of plasma membrane water permeability. Front Cell Neurosci 17: 1247761.
Barritt, G. and G. Rychkov. (2005). TRPs as mechanosensitive channels. Nat. Cell Biol. 7: 105-107.
Batool, L., K. Hariharan, Y. Xu, M. Kaßmann, D. Tsvetkov, B.O. Gohlke, S. Kaden, M. Gossen, B. Nürnberg, A. Kurtz, and M. Gollasch. (2023). An inactivating human TRPC6 channel mutation without focal segmental glomerulosclerosis. Cell Mol Life Sci 80: 265.
Bautista D.M., J. Siemens, J.M. Glazer, P.R. Tsuruda, A.I. Basbaum, C.L. Stucky, S.E. Jordt, D. Julius. (2007). The menthol receptor TRPM8 is the principal detector of environmental cold. Nature. 448: 204-208.
Benemei, S., R. Patacchini, M. Trevisani, and P. Geppetti. (2015). TRP channels. Curr Opin Pharmacol 22: 18-23.
Benzi, A., M. Heine, S. Spinelli, A. Salis, A. Worthmann, B. Diercks, C. Astigiano, R. Pérez Mato, A. Memushaj, L. Sturla, V. Vellone, G. Damonte, M.Y. Jaeckstein, F. Koch-Nolte, H.W. Mittrücker, A.H. Guse, A. De Flora, J. Heeren, and S. Bruzzone. (2023). The TRPM2 ion channel regulates metabolic and thermogenic adaptations in adipose tissue of cold-exposed mice. Front Endocrinol (Lausanne) 14: 1251351.
Bertamino, A., N. Iraci, C. Ostacolo, P. Ambrosino, S. Musella, V. Di Sarno, T. Ciaglia, G. Pepe, M. Sala, M.V. Soldovieri, I. Mosca, S. Gonzalez-Rodriguez, A. Fernandez-Carvajal, A. Ferrer-Montiel, E. Novellino, M. Taglialatela, P. Campiglia, and I. Gomez-Monterrey. (2018). Identification of a Potent Tryptophan-Based TRPM8 Antagonist With in Vivo Analgesic Activity. J Med Chem. [Epub: Ahead of Print]
Berth, S.H., L. Vo, D.H. Kwon, T. Grider, Y.S. Damayanti, G. Kosmanopoulos, A. Fox, A.R. Lau, P. Carr, J.K. Donohue, M. Hoke, S. Thomas, C. Karam, A.J. Fay, E. Meltzer, T.O. Crawford, R. Gaudet, M.E. Shy, U.A. Hellmich, S.Y. Lee, C.J. Sumner, and B.A. McCray. (2025). Combined clinical, structural and cellular studies discriminate pathogenic and benign TRPV4 variants. Brain 148: 564-579.
Bhardwaj, R., S. Lindinger, A. Neuberger, K.D. Nadezhdin, A.K. Singh, M.R. Cunha, I. Derler, G. Gyimesi, J.L. Reymond, M.A. Hediger, C. Romanin, and A.I. Sobolevsky. (2020). Inactivation-mimicking block of the epithelial calcium channel TRPV6. Sci Adv 6:.
Bidaux, G., A.S. Borowiec, C. Dubois, P. Delcourt, C. Schulz, F.V. Abeele, G. Lepage, E. Desruelles, A. Bokhobza, E. Dewailly, C. Slomianny, M. Roudbaraki, L. Héliot, J.L. Bonnal, B. Mauroy, P. Mariot, L. Lemonnier, and N. Prevarskaya. (2016). Targeting of short TRPM8 isoforms induces 4TM-TRPM8-dependent apoptosis in prostate cancer cells. Oncotarget. [Epub: Ahead of Print]
Bidaux, G., D. Gordienko, G. Shapovalov, V. Farfariello, A.S. Borowiec, O. Iamshanova, L. Lemonnier, M. Gueguinou, R. Guibon, G. Fromont, M. Paillard, Y. Gouriou, C. Chouabe, E. Dewailly, D. Gkika, P. López-Alvarado, J. Carlos Menéndez, L. Héliot, C. Slomianny, and N. Prevarskaya. (2018). 4TM-TRPM8 channels are new gatekeepers of the ER-mitochondria Ca transfer. Biochim. Biophys. Acta. 1865: 981-994.
Bidaux, G., M. Sgobba, L. Lemonnier, A.S. Borowiec, L. Noyer, S. Jovanovic, A.V. Zholos, and S. Haider. (2015). Functional and Modeling Studies of the Transmembrane Region of the TRPM8 Channel. Biophys. J. 109: 1840-1851.
BINET, L. (1960). [A rural center of medical biology]. Biol Med (Paris) 49: 165-177.
Binshtok, A.M., B.P. Bean, and C.J. Woolf. (2007). Inhibition of nociceptors by TRPV1-mediated entry of impermeant sodium channel blockers. Nature. 449(7162):607-610.
Bohlen, C.J., A. Priel, S. Zhou, D. King, J. Siemens, and D. Julius. (2010). A bivalent tarantula toxin activates the capsaicin receptor, TRPV1, by targeting the outer pore domain. Cell 141: 834-845.
Brauchi, S. and P. Orio. (2011). Voltage sensing in thermo-TRP channels. Adv Exp Med Biol 704: 517-530.
Brizzi, A., S. Maramai, F. Aiello, M.C. Baratto, F. Corelli, C. Mugnaini, M. Paolino, F. Scorzelli, C. Aldinucci, L. De Petrocellis, C. Signorini, and F. Pessina. (2022). Lipoic/Capsaicin-Related Amides: Synthesis and Biological Characterization of New TRPV1 Agonists Endowed with Protective Properties against Oxidative Stress. Int J Mol Sci 23:.
Bu, X., N. Ashby, T. Vitali, S. Lee, A. Gottumukkala, K. Yun, S. Tabbara, P. Latham, C. Teal, and I. Chung. (2025). Cell crowding activates pro-invasive mechanotransduction pathway in high-grade DCIS via TRPV4 inhibition and cell volume reduction. Elife 13:.
Burks, S.R., R.M. Lorsung, M.E. Nagle, T.W. Tu, and J.A. Frank. (2019). Focused ultrasound activates voltage-gated calcium channels through depolarizing TRPC1 sodium currents in kidney and skeletal muscle. Theranostics 9: 5517-5531.
Burns, D., V. Venditti, and D.A. Potoyan. (2023). Temperature Sensitive Contact Modes Allosterically Gate TRPV3. bioRxiv.
Cabezas-Bratesco D., Brauchi S., Gonzalez-Teuber V., Steinberg X., Valencia I. and Colenso C. (201). The Different Roles of The Channel-Kinases TRPM6 and TRPM7. Curr Med Chem. 22(25):2943-53.
Cabezas-Bratesco, D., F.A. Mcgee, C.K. Colenso, K. Zavala, D. Granata, V. Carnevale, J.C. Opazo, and S.E. Brauchi. (2022). Sequence and structural conservation reveal fingerprint residues in TRP channels. Elife 11:.
Caffrey M., Li D. and Dukkipati A. (2012). Membrane protein structure determination using crystallography and lipidic mesophases: recent advances and successes. Biochemistry. 51(32):6266-88.
Cai X., Srivastava S., Surindran S., Li Z. and Skolnik EY. (2014). Regulation of the epithelial Ca(2)(+) channel TRPV5 by reversible histidine phosphorylation mediated by NDPK-B and PHPT1. Mol Biol Cell. 25(8):1244-50.
Cai, R., X. Liu, R. Zhang, L. Hofmann, W. Zheng, M.R. Amin, L. Wang, Q. Hu, J.B. Peng, M. Michalak, V. Flockerzi, D.W. Ali, X.Z. Chen, and J. Tang. (2020). Autoinhibition of TRPV6 Channel and Regulation by PIP2. iScience 23: 101444. [Epub: Ahead of Print]
Callera, G.E., Y. He, A. Yogi, A.C. Montezano, T. Paravicini, G. Yao, and R.M. Touyz. (2009). Regulation of the novel Mg2+ transporter transient receptor potential melastatin 7 (TRPM7) cation channel by bradykinin in vascular smooth muscle cells. J Hypertens 27: 155-166.
Camacho Londoño, J.E., Q. Tian, K. Hammer, L. Schröder, J. Camacho Londoño, J.C. Reil, T. He, M. Oberhofer, S. Mannebach, I. Mathar, S.E. Philipp, W. Tabellion, F. Schweda, A. Dietrich, L. Kaestner, U. Laufs, L. Birnbaumer, V. Flockerzi, M. Freichel, and P. Lipp. (2015). A background Ca2+ entry pathway mediated by TRPC1/TRPC4 is critical for development of pathological cardiac remodelling. Eur Heart J 36: 2257-2266.
Cao, E. (2020). Structural mechanisms of transient receptor potential ion channels. J Gen Physiol 152:.
Cao, E., M. Liao, Y. Cheng, and D. Julius. (2013). TRPV1 structures in distinct conformations reveal activation mechanisms. Nature 504: 113-118.
Carl, C., M. Wagner, M. Linxweiler, B. Schick, and T. Tschernig. (2024). Immunohistochemical expression of the cation channel TRPC6 in the submandibular and lacrimal gland and in salivary gland tumors. Pathol Res Pract 261: 155483.
Caterina, M.J., M.A. Schumacher, M. Tominaga, T.A. Rosen, J. D. Levine, and D. Julius. (1997). The capsaicin receptor: a heat-activated ion channel in the pain pathway. Nature 389: 816-824.
Chandel, A., K.K. Das, and A.K. Bachhawat. (2016). Glutathione depletion activates the yeast vacuolar TRP channel, Yvc1p by reversible glutathionylation of specific cysteines. Mol. Biol. Cell. [Epub: Ahead of Print]
Chang Y., Schlenstedt G., Flockerzi V. and Beck A. (2010). Properties of the intracellular transient receptor potential (TRP) channel in yeast, Yvc1. FEBS Lett. 584(10):2028-32.
Chelaru, N.R., A. Chiosa, A. Sorop, A. Spiridon, F. Cojocaru, D. Domocos, D. Cucu, I. Popescu, and S.O. Dima. (2022). The Association between TRP Channels Expression and Clinicopathological Characteristics of Patients with Pancreatic Adenocarcinoma. Int J Mol Sci 23:.
Chen, J., X.F. Zhang, M.E. Kort, J.R. Huth, C. Sun, L.J. Miesbauer, S.C. Cassar, T. Neelands, V.E. Scott, R.B. Moreland, R.M. Reilly, P.J. Hajduk, P.R. Kym, C.W. Hutchins, and C.R. Faltynek. (2008). Molecular determinants of species-specific activation or blockade of TRPA1 channels. J. Neurosci. 28: 5063-5071.
Cheng Y., Nash H.A. (2007). Drosophila TRP channels require a protein with a distinctive motif encoded by the inaF locus. Proc. Natl. Acad. Sci. U.S.A. 104: 17730-17734.
Cheng, K.T., X. Liu, H.L. Ong, and I.S. Ambudkar. (2008). Functional requirement for Orai1 in store-operated TRPC1-STIM1 channels. J. Biol. Chem. 283: 12935-12940.
Chernov-Rogan, T., E. Gianti, C. Liu, E. Villemure, A.P. Cridland, X. Hu, E. Ballini, W. Lange, H. Deisemann, T. Li, S.I. Ward, D.H. Hackos, S. Magnuson, B. Safina, M.L. Klein, M. Volgraf, V. Carnevale, and J. Chen. (2019). TRPA1 modulation by piperidine carboxamides suggests an evolutionarily conserved binding site and gating mechanism. Proc. Natl. Acad. Sci. USA 116: 26008-26019.
Chou, M.Z., T. Mtui, Y.D. Gao, M. Kohler, and R.E. Middleton. (2004). Resiniferatoxin binds to the capsaicin receptor (TRPV1) near the extracellular side of the S4 transmembrane domain. Biochemistry 43: 2501-2511.
Chu, X., Q. Tong, J. Wozney, W. Zhang, J.Y. Cheung, K. Conrad, V. Mazack, R. Stahl, D.L. Barber, and B.A. Miller. (2005). Identification of an N-terminal TRPC2 splice variant which inhibits calcium influx. Cell Calcium 37: 173-182.
Chu, Y., H. Zhang, M. Yang, and R. Yu. (2023). Molecular Dynamic Simulations Reveal the Activation Mechanisms of Oxidation-Induced TRPV1. Int J Mol Sci 24:.
Chubanov, V., K.P. Schlingmann, J. Waring, J. Heinzinger, S. Kaske, S. Waldegger, M.M. Schnitzler, and T. Gudermann. (2007). Hypomagnesemia with secondary hypocalcemia due to a missense mutation in the putative pore-forming region of TRPM6. J. Biol. Chem. 282: 7656-7667.
Chubanov, V., S. Waldegger, M.M. y Schnitzler, H. Vitzthum, M.C. Sassen, H.W. Seyberth, M. Konrad, and T. Gudermann. (2004). Disruption of TRPM6/TRPM7 complex formation by a mutation in the TRPM6 gene causes hypomagnesemia with secondary hypocalcemia. Proc. Natl. Acad. Sci. USA 101: 2894-2899.
Chyb, S., P. Raghu, and R.C. Hardie. (1999). Polyunsaturated fatty acids activate the Drosophila light-sensitive channels TRP and TRPL. Nature 397: 255-259.
Clapham D.E. (2007). SnapShot: mammalian TRP channels. Cell. 129: 220.
Clapham, D.E. (1996). TRP is cracked, but is CRAC TRP? Neuron 16: 1069-1072.
Clapham, D.E. (2003). TRP channels as cellular sensors. Nature 426: 517-524.
Clarke, A., K. Groschner, and T. Stockner. (2022). Exploring TRPC3 Interaction with Cholesterol through Coarse-Grained Molecular Dynamics Simulations. Biomolecules 12:.
Cruz-Torres, I., D.S. Backos, and P.S. Herson. (2020). Characterization and Optimization of the Novel Transient Receptor Potential Melastatin 2 Antagonist tatM2NX. Mol Pharmacol 97: 102-111.
Csanády, L. and B. Törocsik. (2009). Four Ca2+ ions activate TRPM2 channels by binding in deep crevices near the pore but intracellularly of the gate. J Gen Physiol 133: 189-203.
D'hoedt, D., G. Owsianik, J. Prenen, M.P. Cuajungco, C. Grimm, S. Heller, T. Voets, and B. Nilius. (2008). Stimulus-specific modulation of the cation channel TRPV4 by PACSIN 3. J. Biol. Chem. 283(10): 6272-6280.
Damak, S., M. Rong, K. Yasumatsu, Z. Kokrashvili, C.A. Pérez, N. Shigemura, R. Yoshida, B. Mosinger, Jr, J.I. Glendinning, Y. Ninomiya, and R.F. Margolskee. (2006). Trpm5 null mice respond to bitter, sweet, and umami compounds. Chem Senses 31: 253-264.
Damann, N., G. Bahrenberg, H. Stockhausen, C.J. Habermann, B. Lesch, R. Frank-Foltyn, J. Lee, J. Ann, and T. Christoph. (2020). In vitro characterization of the thermoneutral transient receptor potential vanilloid-1 (TRPV1) inhibitor GRTE16523. Eur J Pharmacol 871: 172934.
Delgado, R., C.A.M. Wilson, L. Caballero, F. Melo, and J. Bacigalupo. (2024). Mechanical force activates the light-dependent channels TRP and TRPL in excised patches from the rhabdomere of Drosophila photoreceptors. Neuroscience 555: 23-31.
Demion, M., P. Bois, P. Launay, and R. Guinamard. (2007). TRPM4, a Ca2+-activated nonselective cation channel in mouse sino-atrial node cells. Cardiovasc Res 73: 531-538.
Ding, M., R. Han, Y. Xie, Z. Wei, S. Xue, F. Zhang, and Z. Cao. (2025). Plumbagin, a novel TRPV2 inhibitor, ameliorates microglia activation and brain injury in a middle cerebral artery occlusion/reperfusion mouse model. Br J Pharmacol 182: 87-103.
Diver, M.M., Y. Cheng, and D. Julius. (2019). Structural insights into TRPM8 inhibition and desensitization. Science. [Epub: Ahead of Print]
Dodier, Y., U. Banderali, H. Klein, O. Topalak, O. Dafi, M. Simoes, G. Bernatchez, R. Sauvé, and L. Parent. (2004). Outer pore topology of the ECaC-TRPV5 channel by cysteine scan mutagenesis. J. Biol. Chem. 279: 6853-6862.
Dohke, Y., Y.S. Oh, I.S. Ambudkar, and R.J. Turner. (2004). Biogenesis and topology of the transient receptor potential Ca2+ channel TRPC1. J. Biol. Chem. 279: 12242-12248.
Donate-Macian P., Bano-Polo M., Vazquez-Ibar JL., Mingarro I. and Peralvarez-Marin A. (2015). Molecular and topological membrane folding determinants of transient receptor potential vanilloid 2 channel. Biochem Biophys Res Commun. 462(3):221-6.
Du, E.J., M. Lee, S.Y. Kim, S.H. Park, H.J. Ohk, and K. Kang. (2024). Linkage of alternative exon assembly in Drosophila TrpA1 transcripts. Mol. Cells 47: 100110.
Du, E.J., T.J. Ahn, I. Kwon, J.H. Lee, J.H. Park, S.H. Park, T.M. Kang, H. Cho, T.J. Kim, H.W. Kim, Y. Jun, H.J. Lee, Y.S. Lee, J.Y. Kwon, and K. Kang. (2016). TrpA1 Regulates Defecation of Food-Borne Pathogens under the Control of the Duox Pathway. PLoS Genet 12: e1005773.
Duan, J., J. Li, B. Zeng, G.L. Chen, X. Peng, Y. Zhang, J. Wang, D.E. Clapham, Z. Li, and J. Zhang. (2018). Structure of the mouse TRPC4 ion channel. Nat Commun 9: 3102.
Egawa, M., E. Schmücker, C. Grimm, T. Gudermann, and V. Chubanov. (2024). Expression Profiling Identified TRPM7 and HER2 as Potential Targets for the Combined Treatment of Cancer Cells. Cells 13:.
Eigenbrod, O., K.Y. Debus, J. Reznick, N.C. Bennett, O. Sánchez-Carranza, D. Omerbašić, D.W. Hart, A.J. Barker, W. Zhong, H. Lutermann, J.V. Katandukila, G. Mgode, T.J. Park, and G.R. Lewin. (2019). Rapid molecular evolution of pain insensitivity in multiple African rodents. Science 364: 852-859.
Espinoza-Arcos, L.G., M. González-Avendaño, M. Zuñiga-Bustos, R.A. Zamora, A. Vergara-Jaque, and H. Poblete. (2025). Exploring a peripheral PIP2-binding site and its role in the alternative regulation of the TRP channel superfamily. J Gen Physiol 157:.
Fan, C., W. Choi, W. Sun, J. Du, and W. Lu. (2018). Structure of the human lipid-gated cation channel TRPC3. Elife 7:.
Feng, Z., W. Li, A. Ward, B.J. Piggott, E.R. Larkspur, P.W. Sternberg, and X.Z. Xu. (2006). A C. elegans model of nicotine-dependent behavior: regulation by TRP-family channels. Cell 127: 621-633.
Ferris, H.R., D.A. Jeffrey, M.B. Guerrero, L. Birnbaumer, F. Zheng, and F. Dabertrand. (2025). Increased luminal pressure in brain capillaries drives TRPC3-dependent depolarization and constriction of transitional pericytes. Sci Signal 18: eads1903.
Fila, M., L. Przyslo, M. Derwich, P. Sobczuk, E. Pawlowska, and J. Blasiak. (2024). The TRPA1 Ion Channel Mediates Oxidative Stress-Related Migraine Pathogenesis. Molecules 29:.
Fine, M., X. Li, and S. Dang. (2019). Structural insights into group II TRP channels. Cell Calcium 86: 102107. [Epub: Ahead of Print]
Fu, H., Z. Jiao, Y. Li, J. Tian, L. Ren, F. Zhang, Q. Li, and S. Liu. (2021). Transient Receptor Potential (TRP) Channels in the Pacific Oyster (): Genome-Wide Identification and Expression Profiling after Heat Stress between and. Int J Mol Sci 22:.
Fukazawa, A., A. Hori, J. Estrada, H.K. Kim, N. Hotta, G.A. Iwamoto, S.A. Smith, W. Vongpatanasin, and M. Mizuno. (2025). Insulin potentiates mechanical responses in small dorsal root ganglion neurons by increasing the sensitization of TRPV4 channels. Am. J. Physiol. Cell Physiol. 328: C1982-C1994.
Gandhi, A., R. Kariyat, A. Harikishore, M. Ayati, A. Bhunia, and N. Sahoo. (2021). Deciphering the Role of Ion Channels in Early Defense Signaling against Herbivorous Insects. Cells 10:.
Gao, X., C.W. Kuo, A. Main, E. Brown, F.J. Rios, L.L. Camargo, S. Mary, K. Wypijewski, C. Gök, R.M. Touyz, and W. Fuller. (2022). Palmitoylation regulates cellular distribution of and transmembrane Ca flux through TrpM7. Cell Calcium 106: 102639.
Gao, X., S. Fu, Y. Liu, A. Yan, Y. Sun, X. Li, D. Liu, and D. He. (2025). TRPM8 activation inhibits neuroinflammation and ameliorates neurodegeneration by modulating Nrf2/HO-1 and NF-κB pathways in vivo and in vitro. Free Radic Biol Med 235: 248-260.
García-Martínez, C., C. Morenilla-Palao, R. Planells-Cases, J.M. Merino, and A. Ferrer-Montiel. (2000). Identification of an aspartic residue in the P-loop of the vanilloid receptor that modulates pore properties. J. Biol. Chem. 275: 32552-32558.
García-Morales, A. and D. Balleza. (2023). Non-canonical helical transitions and conformational switching are associated with characteristic flexibility and disorder indices in TRP and Kv channels. Channels (Austin) 17: 2212349.
García-Sanz, N., P. Valente, A. Gomis, A. Fernández-Carvajal, G. Fernández-Ballester, F. Viana, C. Belmonte, and A. Ferrer-Montiel. (2007). A role of the transient receptor potential domain of vanilloid receptor I in channel gating. J. Neurosci. 27: 11641-11650.
Gavva, N.R., L. Klionsky, Y. Qu, L. Shi, R. Tamir, S. Edenson, T.J. Zhang, V.N. Viswanadhan, A. Toth, L.V. Pearce, T.W. Vanderah, F. Porreca, P.M. Blumberg, J. Lile, Y. Sun, K. Wild, J.C. Louis, and J.J. Treanor. (2004). Molecular determinants of vanilloid sensitivity in TRPV1. J. Biol. Chem. 279: 20283-20295.
Gawalska, A., M. Kołaczkowski, and A. Bucki. (2022). Structural Modeling of TRPA1 Ion Channel-Determination of the Binding Site for Antagonists. Molecules 27:.
Gevaert, T., J. Vriens, A. Segal, W. Everaerts, T. Roskams, K. Talavera, G. Owsianik, W. Liedtke, D. Daelemans, I. Dewachter, F. van Leuven, T. Voets, D. de Ridder, and B. Nilius. (2007). Deletion of the transient receptor potential cation channel TRPV4 (Trp12) impairs murine bladder voiding. J. Clin. Invest. 117(11): 3453-3462.
Ghata, J. and B.D. Cowley, Jr. (2017). Polycystic Kidney Disease. Compr Physiol 7: 945-975.
Gianibbi, B., A. Visibelli, G. Spinsanti, and O. Spiga. (2024). Three-Dimensional Quantitative Structure-Activity Relationship Study of Transient Receptor Potential Vanilloid 1 Channel Antagonists Reveals Potential for Drug Design Purposes. Int J Mol Sci 25:.
Gochman, A., X.F. Tan, C. Bae, H. Chen, K.J. Swartz, and A. Jara-Oseguera. (2023). Cannabidiol sensitizes TRPV2 channels to activation by 2-APB. Elife 12:.
Goetzl, E.J., V.H. Srihari, M. Mustapic, D. Kapogiannis, and G.R. Heninger. (2022). Abnormal levels of mitochondrial Ca channel proteins in plasma neuron-derived extracellular vesicles of early schizophrenia. FASEB J. 36: e22466.
Gong, J., N.K. Nirala, J. Chen, F. Wang, P. Gu, Q. Wen, Y.T. Ip, and Y. Xiang. (2023). TrpA1 is a shear stress mechanosensing channel regulating intestinal stem cell proliferation in. Sci Adv 9: eadc9660.
Gopal, S., P. Søgaard, H.A. Multhaupt, C. Pataki, E. Okina, X. Xian, M.E. Pedersen, T. Stevens, O. Griesbeck, P.W. Park, R. Pocock, and J.R. Couchman. (2015). Transmembrane proteoglycans control stretch-activated channels to set cytosolic calcium levels. J. Cell Biol. 210: 1199-1211.
Grigore, A., O.A. Coman, H. Păunescu, M. Costescu, and I. Fulga. (2024). Latest Insights into the In Vivo Studies in Murine Regarding the Role of TRP Channels in Wound Healing-A Review. Int J Mol Sci 25:.
Groppi, S., F. Belotti, R.L. Brandão, E. Martegani, and R. Tisi. (2011). Glucose-induced calcium influx in budding yeast involves a novel calcium transport system and can activate calcineurin. Cell Calcium 49: 376-386.
Gualdani, R., P. Gailly, J.H. Yuan, X. Yerna, G. Di Stefano, A. Truini, G. Cruccu, S.D. Dib-Hajj, and S.G. Waxman. (2022). A TRPM7 mutation linked to familial trigeminal neuralgia: Omega current and hyperexcitability of trigeminal ganglion neurons. Proc. Natl. Acad. Sci. USA 119: e2119630119.
Gualdani, R., S. Barbeau, J.H. Yuan, D.S. Jacobs, P. Gailly, S.D. Dib-Hajj, and S.G. Waxman. (2024). TRPV1 corneal neuralgia mutation: Enhanced pH response, bradykinin sensitization, and capsaicin desensitization. Proc. Natl. Acad. Sci. USA 121: e2406186121.
Guo, C., X. Yang, H. Shi, C. Chen, Z. Hu, X. Zheng, X. Yang, and C. Xie. (2022). Identification of VdASP F2-interacting protein as a regulator of microsclerotial formation in Verticillium dahliae. Microb Biotechnol. [Epub: Ahead of Print]
Guo, J., J. She, W. Zeng, Q. Chen, X.C. Bai, and Y. Jiang. (2017). Structures of the calcium-activated, non-selective cation channel TRPM4. Nature 552: 205-209.
Guo, S., V. Ramar, A.A. Guo, T. Saafir, H. Akpobiyeri, B. Hudson, J. Li, and M. Liu. (2023). TRPM7 transactivates the FOSL1 gene through STAT3 and enhances glioma stemness. Cell Mol Life Sci 80: 270.
Guo, W. and L. Chen. (2019). Recent progress in structural studies on canonical TRP ion channels. Cell Calcium 83: 102075. [Epub: Ahead of Print]
Guo, W., Q. Tang, M. Wei, Y. Kang, J.X. Wu, and L. Chen. (2022). Structural mechanism of human TRPC3 and TRPC6 channel regulation by their intracellular calcium-binding sites. Neuron. [Epub: Ahead of Print]
Guo, Y., Y. Song, W. Liu, T. Wang, X. Ma, and Z. Yu. (2023). Novel Insights into the Role of Keratinocytes-Expressed TRPV3 in the Skin. Biomolecules 13:.
Hagmann, H., N.H. Khayyat, C. Oezel, A. Papadakis, A. Kuczkowski, T. Benzing, E. Gulbins, S. Dryer, and P.T. Brinkkoetter. (2022). Paraoxonase 2 (PON2) Deficiency Reproduces Lipid Alterations of Diabetic and Inflammatory Glomerular Disease and Affects TRPC6 Signaling. Cells 11:.
Hagmann, H., N.H. Khayyat, M. Matin, C. Oezel, H. Chen, A. Schauss, C. Schell, T. Benzing, S. Dryer, and P.T. Brinkkoetter. (2023). Capsazepine (CPZ) Inhibits TRPC6 Conductance and Is Protective in Adriamycin-Induced Nephropathy and Diabetic Glomerulopathy. Cells 12:.
Haladyna, J.N., T. Pastuer, S.S. Riedel, A.L. Perraud, and K.M. Bernt. (2016). Transient potential receptor melastatin-2 (Trpm2) does not influence murine MLL-AF9-driven AML leukemogenesis or in vitro response to chemotherapy. Exp Hematol. [Epub: Ahead of Print]
Hansen, C.E., A. Kamermans, K. Mol, K. Berve, C. Rodriguez-Mogeda, W.K. Fung, B. van Het Hof, R.D. Fontijn, S.M.A. van der Pol, L. Michalick, W.M. Kuebler, B. Kenkhuis, W. van Roon-Mom, W. Liedtke, B. Engelhardt, G. Kooij, M.E. Witte, and H.E. de Vries. (2024). Inflammation-induced TRPV4 channels exacerbate blood-brain barrier dysfunction in multiple sclerosis. J Neuroinflammation 21: 72.
Hardie, R.C. and B. Minke. (1993). Novel Ca2+ channels underlying transduction in Drosophila photoreceptors: implications for phosphoinositide-mediated Ca2+ mobilization. Trends Neurosci 16: 371-376.
Harrell, C.R. and V. Volarevic. (2024). Ion Channels as Potential Drug Targets in Dry Eye Disease and Their Clinical Relevance: A Review. Cells 13:.
Hattori, R., M. Kajiki, T. Fujimoto, T. Amano, G.P. Kenny, K. Watanabe, T. Nishiyasu, and N. Fujii. (2025). TRPA1 channels modulate cutaneous vasodilation during exercise in the heat in young adults when NOS is inhibited. Am. J. Physiol. Regul Integr Comp Physiol 328: R319-R328.
He, Y., G. Yao, C. Savoia, and R.M. Touyz. (2005). Transient receptor potential melastatin 7 ion channels regulate magnesium homeostasis in vascular smooth muscle cells: role of angiotensin II. Circ Res 96: 207-215.
He, Z., C. Yang, D. Jiang, X. Wang, Z. Xing, S. Yu, Q. Yang, and L. Wang. (2022). The expression profile of a multi-stress inducible transient receptor potential vanilloid 4 (TRPV4) in Pacific oyster. Fish Shellfish Immunol Rep 3: 100064.
Held, K., F. Gruss, V.D. Aloi, A. Janssens, C. Ulens, T. Voets, and J. Vriens. (2018). Mutations in the voltage-sensing domain affect the alternative ion permeation pathway in the TRPM3 channel. J. Physiol. [Epub: Ahead of Print]
Hellwig, N., N. Albrecht, C. Harteneck, G. Schultz, and M. Schaefer. (2005). Homo- and heteromeric assembly of TRPV channel subunits. J Cell Sci 118: 917-928.
Hernández-Morales, M., K. Morales-Weil, S.M. Han, V. Han, T. Tran, E.J. Benner, K. Pegram, J. Meanor, E.W. Miller, R.H. Kramer, and C. Liu. (2024). Electrophysiological Mechanisms and Validation of Ferritin-Based Magnetogenetics for Remote Control of Neuron.s. J. Neurosci. 44:.
Hilton, J.K., M. Kim, and W.D. Van Horn. (2019). Structural and Evolutionary Insights Point to Allosteric Regulation of TRP Ion Channels. Acc Chem Res. [Epub: Ahead of Print]
Hilton, J.K., T. Salehpour, N.J. Sisco, P. Rath, and W.D. Van Horn. (2018). Phosphoinositide-interacting regulator of TRP (PIRT) has opposing effects on human and mouse TRPM8 ion channels. J. Biol. Chem. [Epub: Ahead of Print]
Hoenderop, J.G., A.W. van der Kemp, A. Hartog, S.F. van de Graaf, C.H. van Os, P.H. Willems, and R.J. Bindels. (1999). Molecular identification of the apical Ca2+ channel in 1, 25-dihydroxyvitamin D3-responsive epithelia. J. Biol. Chem. 274: 8375-8378.
Hoenderop, J.G.J., T. Voets, S. Hoefs, F. Weidema, J. Prenen, B. Nilius, and R.J.M. Bindels. (2003). Homo- and heterotetrameric architecture of the epithelial Ca2+ channels TRPV5 and TRPV6. EMBO J. 22: 776-785.
Hofmann, L., H. Wang, A. Beck, U. Wissenbach, and V. Flockerzi. (2016). A conserved gating element in TRPV6 channels. Cell Calcium. [Epub: Ahead of Print]
Hofmann, L., H. Wang, W. Zheng, S.E. Philipp, P. Hidalgo, A. Cavalié, X.Z. Chen, A. Beck, and V. Flockerzi. (2017). The S4---S5 linker - gearbox of TRP channel gating. Cell Calcium. [Epub: Ahead of Print]
Hong, D.K., A.R. Kho, S.H. Lee, B.S. Kang, M.K. Park, B.Y. Choi, and S.W. Suh. (2023). Pathophysiological Roles of Transient Receptor Potential (Trp) Channels and Zinc Toxicity in Brain Disease. Int J Mol Sci 24:.
Hough, A., C. Criswell, A. Faruk, J.E. Cavanaugh, B.J. Kolber, and K.J. Tidgewell. (2023). Barbamide Displays Affinity for Membrane-Bound Receptors and Impacts Store-Operated Calcium Entry in Mouse Sensory Neuron.s. Mar Drugs 21:.
Huang, J. and J. Chen. (2023). Hydrophobic gating in bundle-crossing ion channels: a case study of TRPV4. Commun Biol 6: 1094.